dense granule protein 5
KEGG ortholog K14150
Symbol: GRA5

Pathways:
Toxoplasmosis (map05145)

References:
Lecordier L et al. Transmembrane insertion of the Toxoplasma gondii GRA5 protein occurs after soluble secretion into the host cell. Mol Biol Cell 10:1277-87 (1999) PMID:10198072
